Pathway figure: General microbial metabolic pathways in the oil reservoirs
Paper: Species Divergence vs. Functional Convergence Characterizes Crude Oil Microbial Community Assembly. Yong Nie, et al. Front Microbiol. 2016;7:1254. PMC4981601, F4

Caption: General microbial metabolic pathways in the oil reservoirs. The pathways in the oil reservoirs were reconstructed by functional genes annotation. Briefly, hydrocarbons were oxidized aerobically in the shallow subsurface oil reservoirs or anaerobically in the deep subsurface oil reservoirs. The metabolites such as acetate and H2 and were linked to methanogenesis from CO2 reduction, acetoclastic methanogenesis, or syntrophic acetate oxidation (SAO). The genes involved in the pathways were similar with sequences from different taxa, the abundances of which were listed aside the pathway.
